Organism: Fusarium graminearum PH-1
Core enzymes: NRPS

Genes, in cluster order
- NRPS4 (FGRAMPH1_01T05575; CEF74592.1): nonribosomal peptide synthetase NRPS4
- FGRAMPH1_01T05577 (SCB64403.1): ABC transporter FGRAMPH1_01T05577

References: PMID 34292732, doi:10.1021/acs.jnatprod.0c00947

The cluster makes fusahexin (FunBGCs FBGC00347).